Enzyme: 5-epi-alpha-selinene synthase
EC 4.2.3.90
Class: Lyases > Carbon-oxygen lyases > Acting on phosphates
Systematic name: (2E,6E)-farnesyl-diphosphate diphosphate-lyase (cyclizing, 5-epi-alpha-selinene-forming)
Also called: 8a-epi-alpha-selinene synthase; NP1

## Reaction
  (2E,6E)-farnesyl diphosphate = 5-epi-alpha-selinene + diphosphate

## Reactions in KEGG
  trans,trans-Farnesyl diphosphate <=> 5-epi-alpha-Selinene + Diphosphate (R09890)

## Substrates
  (2E,6E)-farnesyl diphosphate

## Products
  5-epi-alpha-selinene; diphosphate

## Pathways
  Sesquiterpenoid and triterpenoid biosynthesis (map00909)

## Comment
  Requires Mg2+. The enzyme forms 5-epi-alpha-selinene possibly via germecrene A or a 1,6-hydride shift mechanism.

## Orthologs
  5-epi-alpha-selinene synthase (np1, K18109)

## History
  EC 4.2.3.90 created 2011

## References
  Agger SA et al. Identification of sesquiterpene synthases from Nostoc punctiforme PCC 73102 and Nostoc sp. strain PCC 7120. J Bacteriol 190:6084-96 (2008) PMID:18658271
